Curated chemical-gene interactions, Comparative Toxicogenomics Database
Organism: Azumapecten farreri

Effects on cell and tissue processes:
- [sodium arsenate affects steroid metabolic process] which results in decreased abundance of the compound, in Gills (PMID 36459772)

Compound: 1,23,25-trihydroxyvitamin D3 (MeSH C038789)
